Hcy promotes IP3R1 up-regulation, enhances Nav1.5 activity, and elevates INaL and ICaL under Hcy stimulation, but Nav1.5 decreases the level of phosphorylated IP3R1
Homocysteine-induced electrical remodeling via the mediation of IP3R1/Nav1.5 signaling pathway. Lu Han, et al. Am J Transl Res. 2020;12(7):3822-3841. PMC7407712, F5

Hcy promotes IP3R1 up-regulation, enhances Nav1.5 activity, and elevates INaL and ICaL under Hcy stimulation, but Nav1.5 decreases the level of phosphorylated IP3R1. This decreases the contribution of RyR2 to Ca2+ leakage from the SR, as a compensatory mechanism. Ca2+ influx leads to the APDs prolongation associated with AF pathology. The specific mechanisms of AF require further investigation.

Automatic matches of the figure's words to Homo sapiens gene names (unchecked): ITPR1, RYR2, SCN5A
